esterified suberin biosynthesis (MetaCyc pathway)

1 reaction in ModelSEED biochemistry, ordered through shared intermediates.

1. Feruloyl-CoA + 16-Hydroxypalmitate <=> CoA + 16-Feruloyloxypalmitate
  feruloyl-CoA:16-hydroxypalmitate feruloyltransferase, rxn15971; EC 2.3.1.188; dG'0 -1.3 +/- 0.6 kcal/mol (eQuilibrator)

Classes: Cell Structure Biosynthesis; Metabolic Clusters

Contained in: Plant Cell Structures